# Isochorismate synthase (Isochorismate synthase entC, entC, UniProt P0AEJ2)

Organism: Escherichia coli K-12
EC: 5.4.4.2

## Function
Involved in biosynthetic process. Chorismate = isochorismate.

## Reactions catalysed
Chorismate => isochorismate
Chorismate <=> isochorismate